Regulated entity: THBS1
Type: protein
Organism: Homo sapiens
Identifier: P07996
Protein name: Thrombospondin-1

Curated causal relations that act on it:
- DMTF1 (Cyclin-D-binding Myb-like transcription factor 1) increases the expression of THBS1 by transcriptional regulation.
  Evidence (PMID 19816943; Mus musculus, C-10 cell): Notably, amphiregulin (Areg), thrombospondin-1 (Tsp-1), JunB, Egr1, adrenomedullin (Adm), Bcl-3 and methyl-CpG binding domain protein 1 (Mbd1) were downregulated in the lungs from Dmp1-null mice while Gas1 and Ect2 genes were upregulated.
- F2R (Proteinase-activated receptor 1) increases the expression of THBS1 by transcriptional regulation (indirect).
  Evidence (PMID 21072196; Homo sapiens): Both PAR2 and PAR1 activation resulted in up-regulated expression of several genes (CD44, FOSL1, TNFRSF12A, RAB3A, COPEB, CORO1C, THBS1, SDC4) known to be important in cancer.
- F2RL1 (Proteinase-activated receptor 2) increases the expression of THBS1 by transcriptional regulation (indirect).
  Evidence (PMID 21072196; Homo sapiens, HEK-293 cell): Both PAR2 and PAR1 activation resulted in up-regulated expression of several genes (CD44, FOSL1, TNFRSF12A, RAB3A, COPEB, CORO1C, THBS1, SDC4) known to be important in cancer.
- TP53 (Cellular tumor antigen p53) increases the expression of THBS1 by transcriptional regulation (indirect).
  Evidence (PMID 10029407; Homo sapiens): p53 transcriptionally activates expression of the genes encoding epidermal growth factor receptor, matrix metalloproteinase (MMP)-2, cathepsin D, and thrombospondin-1 but represses expression of the genes encoding basic fibroblast growth factor and multidrug resistance-1.